Organisms with evidence: Daucus carota, Olea europaea
Source: MetaCyc

Reactions in order:
1. S-adenosyl-L-methionine + O-phosphoethanolamine => H+ + S-adenosyl-L-homocysteine + N-methylethanolamine phosphate (EC 2.1.1.103)
   enzyme: phosphoethanolamine N-methyltransferase, gene not recorded
   enzyme: S-adenosyl-L-methionine:ethanolamine-phosphate N-methyltransferase, gene not recorded (protein phosphoethanolamine N-methyltransferase)
   enzyme: phosphoethanolamine N-methyltransferase [Spinacia oleracea], encoded by PEAMT
   enzyme: phosphoethanolamine N-methyltransferase [Arabidopsis thaliana], encoded by NMT 1
2. S-adenosyl-L-methionine + N-methylethanolamine phosphate => H+ + N-dimethylethanolamine phosphate + S-adenosyl-L-homocysteine (EC 2.1.1.103)
   enzyme: S-adenosyl-L-methionine:N-methylethanolamine-phosphate N-methyltransferase, gene not recorded (protein phosphoethanolamine N-methyltransferase)
   enzyme: N-methylphosphoethanolamine N-methyltransferase, gene not recorded
   enzyme: S-adenosyl-L-methionine:N-methylethanolamine-phosphate N-methyltransferase [Arabidopsis thaliana], encoded by NMT 1
   enzyme: S-adenosyl-L-methionine:N-methylethanolamine-phosphate N-methyltransferase [Spinacia oleracea], encoded by PEAMT
3. H+ + N-dimethylethanolamine phosphate + CTP => CDP-N-dimethylethanolamine + diphosphate (EC 2.7.7.-)
   enzyme: N-dimethylphosphoethanolamine cytidylyltransferase, gene not recorded
4. CDP-N-dimethylethanolamine + a 1,2-diacyl-sn-glycerol => a phosphatidyl-N-dimethylethanolamine + CMP + H+ (EC 2.7.8.-)
   no enzyme is linked to this step in the database
5. S-adenosyl-L-methionine + a phosphatidyl-N-dimethylethanolamine => a phosphatidylcholine + S-adenosyl-L-homocysteine + H+ (EC 2.1.1.71)
   enzyme: phosphatidyl-N-dimethylethanolamine N-methyltransferase [Rattus norvegicus], encoded by Pemt (Q08388); inhibited by S-adenosyl-L-homocysteine; located in endoplasmic reticulum membrane
   enzyme: phosphatidyl-N-dimethylethanolamine N-methyltransferase [Saccharomyces cerevisiae], encoded by OPI3 (YJR073C)
   enzyme: phosphatidyl-N-dimethylethanolamine N-methyltransferase, gene not recorded
   enzyme: phosphatidyl-N-dimethylethanolamine N-methyltransferase [Bradyrhizobium japonicum], encoded by pmtX1 (Q89ES8)

Genes (5): PEAMT, NMT 1, Pemt, OPI3, pmtX1

This is the pathway phosphatidylcholine biosynthesis IV

Identifier: PWY4FS-4
Pathway class: Phosphatidylcholine Biosynthesis
Part of: superpathway of phospholipid biosynthesis II (plants); superpathway of phosphatidylcholine biosynthesis
Expected taxonomic range: Viridiplantae
References: PMID 16666464, 16666397, 438165, 10858449, 7998981

Summary:
Phosphatidylcholine is one of the major constituents of membrane phospholipids (see superpathway of phospholipid biosynthesis II (plants)). The phosphatidylcholine biosynthetic pathways vary among different organisms.

There are at least four alternative routes have been reported in plants. Two additional routes were reported in animals [PMID 438165] and bacteria [PMID 10858449] (see pathways phosphatidylcholine biosynthesis V and phosphatidylcholine biosynthesis VI).

1) The Kennedy pathway (phosphatidylcholine biosynthesis I) depends on choline kinase and on the availability of choline.

2) The second pathway (phosphatidylcholine biosynthesis II) depends on three consecutive N-methylation steps that are carried out on phospho-bases, phosphoethanolamine, phospho-N-methylethanolamine, and phospho-N-dimethylethanolamine.

3) The third pathway (phosphatidylcholine biosynthesis IV) depends on an initial N-methylation with phospho-base phosphoethanolamine, and followed by two downstream N-methylations on phosphatidyl-bases, phosphatidyl-N-methylethanolamine and phosphatidyl-N-dimethylethanolamine. In plants, phosphatidyl-N-methylethanolamine is believed to be derived from CDP-methylethanolamine, whereas in animals, it is a direct methylation product from phosphatidylethanolamine [PMID 438165].

4) The fourth pathway (depicted here) depends on two N-methylations with phospho-base phosphoethanolamine and phospho-N-methylethanolamine, followed by a downstream N-methylation on phosphatidyl-base phosphatidyl-N-dimethylethanolamine.

Radio tracer experiments with crude cell extracts suggested such a pathway in carrot [PMID 16666464] and in olive [PMID 7998981].
